Enzyme: 2,5-dioxopiperazine hydrolase
EC 3.5.2.13
Class: Hydrolases > Acting on carbon-nitrogen bonds, other than peptide bonds > In cyclic amides
Systematic name: 2,5-dioxopiperazine amidohydrolase
Also called: cyclo(Gly-Gly) hydrolase; cyclo(glycylglycine) hydrolase

Reaction:
2,5-dioxopiperazine + H2O = glycylglycine

Reactions in KEGG:
2,5-Dioxopiperazine + H2O <=> Glycylglycine (R03810)

Substrates:
2,5-dioxopiperazine; H2O

Products:
glycylglycine

Comment:
Highly specific; does not hydrolyse other dioxopiperazines, glycylglycine, proteins or barbiturates.

History:
EC 3.5.2.13 created 1989

References:
Suzuki Y and Uchida K. Multiple forms of alpha-glycosidase from pig duodenum. Agric Biol Chem 49:1573-1581 (1985)
